A KEGG ortholog group

## Pathways
* MicroRNAs in cancer (map05206)

## Functional classification
* KEGG Orthology (KO) > Brite Hierarchies > RNA family > Non-coding RNAs
* Non-coding RNAs > Small non-coding RNA > Micro RNA

This ortholog is microRNA 106b.
KEGG ortholog K17035
Symbol: MIR106B

## Genes in model organisms
* Homo sapiens (human): MIR106B
* Mus musculus (house mouse): Mir106b
* Rattus norvegicus (rat): Mir106b

## References
* Olive V et al. mir-17-92: a polycistronic oncomir with pleiotropic functions. Immunol Rev 253:158-66 (2013) doi:10.1111/imr.12054
* Kan T et al. The miR-106b-25 polycistron, activated by genomic amplification, functions as an oncogene by suppressing p21 and Bim. Gastroenterology 136:1689-700 (2009) doi:10.1053/j.gastro.2009.02.002
